Type: synthetic organic

Targets:
1. phosphatidylinositol-4,5-bisphosphate 3-kinase catalytic subunit alpha [PIK3CA] (allosteric modulator, inhibition; pIC50 5.0; human; PMID 22524426)
2. phosphatidylinositol-4,5-bisphosphate 3-kinase catalytic subunit beta [PIK3CB] (allosteric modulator, negative, selective; pIC50 7.6; human; PMID 22524426)
3. phosphatidylinositol-4,5-bisphosphate 3-kinase catalytic subunit delta [PIK3CD] (allosteric modulator, negative, selective; pIC50 6.2; human; PMID 22524426)

Ligand: PIK-108